# Tenitramine
KEGG compound C17719

## Properties
- Formula: C10H20N6O12
- Exact mass: 416.1139
- Mol weight: 416.2988

## Classification
- Anatomical Therapeutic Chemical (ATC) classification > C CARDIOVASCULAR SYSTEM > C01 CARDIAC THERAPY > C01D VASODILATORS USED IN CARDIAC DISEASES > C01DA Organic nitrates > C01DA38 Tenitramine

## Comment
- ATC code: C01DA38

## Cross-references
- CAS: 21946-79-2
- PubChem: 96024049
- ChEBI: 81292
